A KEGG ortholog group

## Functional classification
  KEGG Orthology (KO) > Brite Hierarchies > Protein families: signaling and cellular processes > Transporters
  KEGG Orthology (KO) > Brite Hierarchies > Protein families: signaling and cellular processes > Exosome
  Transporters > Other transporters > Accessory factors involved in transport
  Exosome > Exosomal proteins > Exosomal proteins of breast milk

This ortholog is stomatin.
KEGG ortholog K17286
Symbol: STOM

## Genes in model organisms
  Homo sapiens (human): STOM
  Mus musculus (house mouse): Stom
  Drosophila melanogaster (fruit fly): CG14644, CG14736, CG31358, CG33253, CG42540, Mec2
  Caenorhabditis elegans (nematode): sto-1, mec-2, sto-2, sto-5, unc-1, sto-6, sto-4
  Rattus norvegicus (rat): Stom
  Danio rerio (zebrafish): zgc:112408, stom

## Cross-references
  TC: 8.A.21.1.1

## References
  Mairhofer M et al. Stomatin is a major lipid-raft component of platelet alpha granules. Blood 100:897-904 (2002) doi:10.1182/blood.V100.3.897
  Price MP et al. Stomatin modulates gating of acid-sensing ion channels. J Biol Chem 279:53886-91 (2004) doi:10.1074/jbc.M407708200
